Pathway figure: FGL1-involved signaling pathways
Paper: The role of Fibrinogen-like proteins in Cancer. Jing Yu, et al. Int J Biol Sci. 2021;17(4):1079-1087. PMC8040309, F3
Candidate Homo sapiens genes, from OCR of the figure and alias matching: FGL1, JAK2, STAT3, LAG3, PARP1, MTOR, NDUFA13

Caption: FGL1-involved signaling pathways. A) FGL1 is normally released by the liver in low levels but by cancer in high levels. FGL1 is identified as a major ligand for the inhibitory receptor LAG-3, and its blockade can potentiate anti-tumor T cell responses. B) FGL1 inhibits liver cancer cell proliferation by suppressing Akt signaling. C) The expression of FGL1 is down-regulated through Oxysophocarpine, which suppresses IL-6-mediated JAK2/STAT3 signal activation and subsequently strengthen the effects of anti-LAG-3 immunotherapy. D) FGL1 promotes NSCLC by regulating the PARP1/ Caspase 3 pathway.
